EC 3.6.1.9: nucleotide diphosphatase (BRENDA) (part 1 of 7)
Reaction: a nucleoside triphosphate + H2O = A nucleotide + diphosphate
Class: Hydrolases > Acting on acid anhydrides > In phosphorus-containing anhydrides
Synonyms: ADPglucose pyrophosphatase/phosphodiesterase, AGPPase, AGPPase1, AGPPase2, alkaline sphingomyelinase nucleotide pyrophosphatase phosphodiesterase 7, CBS-PPase, CBS-pyrophosphatase, diphosphopyridine nucleotide pyrophosphatase, E-NPP, E-NPP1, E-NPP3, ecto-nucleotide phosphodiesterase/pyrophosphatase 6 eNPP6, ecto-nucleotide pyrophosphatase, ecto-nucleotide pyrophosphatase/phosphodiesterase, ecto-nucleotide pyrophosphatase/phosphodiesterase I-3, ecto-nucleotide pyrophosphatase/phosphodiesterases, ectonucleotide pyrophosphatase/phosphodiesterase, ectonucleotide pyrophosphatase/phosphodiesterase 1, ENPP1, family II pyrophosphatase, Maf-like protein YhdE, NPP, NPP 1, NPP 2, NPP 3, NPP-5, NPP1, NPP2, NPP3, NPP6, NPP7, NPPase, NPPr, nucleotide pyrophosphatase, nucleotide pyrophosphatase-5, nucleotide pyrophosphatase/phosphodiesterase, nucleotide pyrophosphatase/phosphodiesterase 1, nucleotide pyrophosphatase/phosphodiesterase NPP1, nucleotide pyrophosphatase/phosphodiesterase-1, nucleotide pyrophosphatase/phosphodiesterase-I, nucleotide pyrophosphatase/phosphodiesterases, nucleotide pyrophosphohydrolase, nucleotide-sugar pyrophosphatase, nucleotide-sugar pyrophosphatase/phosphodiesterase, ONPP, PC-1, plasma cell membrane glycoprotein-1, PPase, SAGPPase1, SAGPPase2
BRENDA pathways: NAD metabolism; d-mannose degradation; degradation of aromatic, nitrogen containing compounds; non-pathway related; purine metabolism; pyrimidine metabolism
KEGG pathways: Aminobenzoate degradation; Biosynthesis of secondary metabolites; Fructose and mannose metabolism; Microbial metabolism in diverse environments; Nicotinate and nicotinamide metabolism; Pantothenate and CoA biosynthesis; Purine metabolism; Pyrimidine metabolism; Riboflavin metabolism; Starch and sucrose metabolism
MetaCyc pathways: (aminomethyl)phosphonate degradation; 8-oxo-(d)GTP detoxification I; NAD salvage (plants); NAD salvage pathway I (PNC VI cycle); NAD salvage pathway II (PNC IV cycle); NAD salvage pathway III (to nicotinamide riboside); UTP and CTP dephosphorylation I; adenosine nucleotides degradation II; dZTP biosynthesis; glyphosate degradation III; pyrimidine deoxyribonucleotides biosynthesis from CTP; pyrimidine deoxyribonucleotides de novo biosynthesis I; pyrimidine deoxyribonucleotides de novo biosynthesis II; pyrimidine deoxyribonucleotides de novo biosynthesis III; pyrimidine deoxyribonucleotides de novo biosynthesis IV; pyrimidine deoxyribonucleotides dephosphorylation; superpathway of pyrimidine deoxyribonucleotides de novo biosynthesis (E. coli); tunicamycin biosynthesis

Protein in Homo sapiens: studied in [Belli 1994, Yano 1985, Funakoshi 1992, Yano 1987, Yegutkin 2003, Yano 2003, Iqbal 2008, Poulsen 2012, Duan 2014]; NPP1; NPP2 [Vollmayer 2003]; ENPP3 (O14638), ENPP1 (P22413) [Yegutkin 2008, Lee 2016, Semreen 2019, Kuhrt 2017, Channar 2018, El-Gamal 2019, Ausekle 2016]; ENPP1 (P22413) [Keene 2008, Lee 2017]; ENPP3 (O14638), ENPP1 (P22413) (ENPP3 (O14638): NPP3; ENPP1 (P22413): NPP1) [Eliahu 2010]; ITPA (Q9BY32) [Lin 2001]
Natural substrates and products in Homo sapiens: ADP + H2O -> AMP + phosphate [Belli 1994]; ATP + H2O -> AMP + diphosphate [Belli 1994, Yano 1985, Yano 1987, Lee 2017]; UDP-glucose + H2O -> UMP + D-glucose-1-phosphate [Belli 1994, Yano 1985, Yano 1987]; ADP + H2O -> AMP + phosphate (low activity) [Yano 1985]; GDP + H2O -> GMP + phosphate (low activity) [Yano 1985]; GDP-mannose + H2O -> GMP + D-mannose-1-phosphate [Yano 1985]; NADH + H2O -> NMNH + AMP [Yano 1985, Yano 1987]; poly (ADP-ribose) + H2O -> phosphoribosyladenosine 5'-phosphate + ? [Yano 1985]; polynucleotide + H2O -> nucleoside 5'-phosphate + ? (hardly degraded) [Yano 1985]; UDP-alpha-D-galactose + H2O -> UMP + alpha-D-galactose-1-phosphate [Yano 1985]; UDP-N-acetyl-alpha-D-galactosamine + H2O -> N-acetyl-alpha-D-galactosaminyl-1-phosphate + UMP [Yano 1985]; UDP-N-acetyl-alpha-D-glucosamine + H2O -> UMP + N-acetyl-alpha-D-glucosaminyl-1-phosphate [Yano 1985]; CDP-choline + H2O -> CMP + phosphorylcholine [Yano 1987]; purine-activating enzyme [Yegutkin 2003]; E-NPP3 is associated with carcinogenesis of human colon cancer [Yano 2003]; 4-nitrophenyl-5'-TMP + H2O -> 4-nitrophenol + 5'-TMP (hydrolysis of pnp-TMP at the cell surface of both osteocarcinoma and colon cancer cells) [Eliahu 2010]; 2'-5'-oligoadenylate + H2O -> ? [Poulsen 2012]; 2-nitrophenyl phosphate + H2O -> 2-nitrophenol + phosphate [Duan 2014]; ATP + H2O -> ADP + phosphate [Semreen 2019]; 2',3''-cGAMP + H2O -> ? [Lee 2017]; CTP + H2O -> CMP + diphosphate [Lee 2017]; GTP + H2O -> GMP + diphosphate [Lee 2017]; UTP + H2O -> UMP + diphosphate [Lee 2017]
Substrates and products in Homo sapiens: p-nitrophenyl phenylphosphonate + H2O -> p-nitrophenol + phenylphosphonate (phosphodiesterase-1 activity) [Belli 1994]; 2'-5'-ApU + H2O -> adenosine + uridine 5'-phosphate [Yano 1985]; 3'-5'-ApA + H2O -> adenosine + adenosine 5'-phosphate [Yano 1985]; 3'-5'-ApU + H2O -> adenosine + uridine 5'-phosphate [Yano 1985]; 3'-phosphoadenosine 5'-phosphosulfate + H2O -> 3'-phosphoadenosine + phosphosulfate [Yano 1985, Yano 1987]; adenosine 5'-phosphosulfate + H2O -> adenosine + phosphosulfate [Yano 1985]; thymidine 5'-monophosphate p-nitrophenyl ester + H2O -> thymidine 5'-monophosphate + p-nitrophenol [Yano 1985, Yano 1987]; 3'-5'-ApC + H2O -> adenosine + cytidine 5'-phosphate [Yano 1987]; Ap3A + H2O -> ? [Vollmayer 2003, Lee 2017]; diadenosine 5',5''-P1,P3-triphosphate + H2O -> 5'-ADP + 5'-AMP (NPP1) [Vollmayer 2003]; diadenosine 5',5''-P1,P3-triphosphate + H2O -> 5'-ADP + 5'-AMP (NPP2) [Vollmayer 2003]; diadenosine 5',5''-P1,P4-tetraphosphate + H2O -> ATP + 5'-AMP (NPP1) [Vollmayer 2003]; diadenosine 5',5''-P1,P4-tetraphosphate + H2O -> ATP + 5'-AMP (NPP2) [Vollmayer 2003]; diadenosine 5',5''-P1,P5-pentaphosphate + H2O -> p4A + 5'-AMP (NPP1) [Vollmayer 2003]; diadenosine 5',5''-P1,P5-pentaphosphate + H2O -> p4A + 5'-AMP (NPP2) [Vollmayer 2003]; diguanosine 5',5'''-P1,P4-tetraphosphate + H2O -> GTP + 5'-GMP (NPP1) [Vollmayer 2003]; diguanosine 5',5'''-P1,P4-tetraphosphate + H2O -> GTP + 5'-GMP (NPP2) [Vollmayer 2003]; ATP + H2O -> AMP + diphosphate [Yegutkin 2008, Lee 2016]; 5'-AMP + H2O -> adenosine + phosphate [Iqbal 2008]; ATP + H2O -> diphosphate + AMP (best substrate) [Iqbal 2008]; UTP + H2O -> diphosphate + UMP [Iqbal 2008]; 4-nitrophenyl-5'-TMP + H2O -> 4-nitrophenol + 5'-TMP (a specific NPP substrate) [Eliahu 2010]; ATP + 2 H2O -> AMP + 2 phosphate [Eliahu 2010]; di-2'-deoxyadenosine 5',5''-P1,P5,alpha,beta-methylene-delta,epsilon-methylene-pentaphosphate-gamma-borano + 2 H2O -> ? (low hydrolysis activity with the inhibitor as substrate) [Eliahu 2010]; di-2'-deoxyadenosine 5',5''-P1,P5,alpha,beta-methylene-gamma,delta-methylene-tetraphosphate + 2 H2O -> ? (low hydrolysis activity with the inhibitor as substrate) [Eliahu 2010]; diadenosine 5',5''-P1,P5,alpha,beta-methylene-delta,epsilon-methylene-pentaphosphate-gamma-borano + 2 H2O -> ? (low hydrolysis activity with the inhibitor as substrate) [Eliahu 2010]; P1,P4-bis(5'-adenosyl)-alpha,beta-gamma,delta-bismethylene-tetraphosphate + 2 H2O -> ? (low hydrolysis activity with the inhibitor as substrate) [Eliahu 2010]
Substrates and products in Homo sapiens: P1,P5-bis(5'-adenosyl)pentaphosphate + 2 H2O -> ? [Eliahu 2010]; 4-nitrophenyl 5'-thymidine monophosphate + H2O -> 4-nitrophenol + 5'-thymidine monophosphate [Lee 2016, Channar 2018]; 4-nitrophenyl phosphate + H2O -> 4-nitrophenol + phosphate [Lee 2016]; AMP + H2O -> adenosine + phosphate [Lee 2016]; ATP + H2O -> ADP + phosphate [Lee 2016]; 4-nitrophenyl-5'-thymidine monophosphate + H2O -> 4-nitrophenol + 5'-thymidine monophosphate [Kuhrt 2017, Ausekle 2016]; dITP + H2O -> dIMP + diphosphate (at the optimal pH of 10.0, the recombinant enzyme hydrolyzes ITP, dITP, and xanthosine 5'-triphosphate to their respective monophosphates whereas activity with other nucleoside triphosphates is low. UTP, (d)CTP, TTP, and (d)ATP are hydrolyzed 10-100fold less than dITP. IDP and IMP are not hydrolyzed at all) [Lin 2001]; ITP + H2O -> IMP + diphosphate (at the optimal pH of 10.0, the recombinant enzyme hydrolyzes ITP, dITP, and xanthosine 5'-triphosphate to their respective monophosphates whereas activity with other nucleoside triphosphates is low. UTP, (d)CTP, TTP, and (d)ATP are hydrolyzed 10-100fold less than dITP. IDP and IMP are not hydrolyzed at all) [Lin 2001]; xanthosine 5'-triphosphate + H2O -> xanthosine 5'-monophosphate + diphosphate (at the optimal pH of 10.0, the recombinant enzyme hydrolyzes ITP, dITP, and xanthosine 5'-triphosphate to their respective monophosphates whereas activity with other nucleoside triphosphates is low. UTP, (d)CTP, TTP, and (d)ATP are hydrolyzed 10-100fold less than dITP. IDP and IMP are not hydrolyzed at all) [Lin 2001]; 3'-phosphoadenosine-5'-phosphosulfate + H2O -> ? [Lee 2017]; 4-nitrophenyl phenyl phosphate + H2O -> 4-nitrophenol + phenyl phosphate [Lee 2017]; 4-nitrophenyl-5'-adenosine monophosphate + H2O -> 4-nitrophenol + 5'-adenosine monophosphate (artificial substrate) [Lee 2017]; 4-nitrophenyl-5'-thymidine monophosphate + H2O -> 4-nitrophenol + 5'-thymidine monophosphate (artificial substrate) [Lee 2017]; Ap4A + H2O -> ? [Lee 2017]; bis(4-nitrophenyl) phosphate + H2O -> ? [Lee 2017]; cAMP + H2O -> ? [Lee 2017]; NPP1 hydrolyzes a wide range of phosphodiester bonds, e.g. in nucleoside triphosphates, (cyclic) dinucleotides, and nucleotide sugars yielding nucleoside 5'-monophosphates as products. Its main substrate is ATP which is cleaved to AMP and diphosphate. Purine nucleotides (ATP and GTP) are better substrates than pyrimidine nucleotides (CTP and UTP). Besides, NPP1 metabolizes other nucleotides, e.g. nicotinamide adenine dinucleotide (NAD+), 3'-phosphoadenosine-5'-phosphosulfate (PAPS), diadenosine polyphosphates like diadenosine triphosphate (AP3A) or diadenosine tetraphosphate (AP4A), and UDP-glucose [Lee 2017]
Substrates and products in Homo sapiens: NAD+ + H2O -> NMN + AMP [Lee 2017]; thiamine diphosphate + H2O -> thiamine + diphosphate [Lee 2017]
Metals and ions in Homo sapiens: Mg2+ (10% activation at 10 mM, 5 mM obligatory for activity) [Yano 1985]; Ca2+ (catalytic rate is similar in presence of Ca2+ and Mg2+, NPP1) [Vollmayer 2003]; Ca2+ (catalytic rate is similar in presence of Ca2+ and Mg2+, NPP2) [Vollmayer 2003]; Mg2+ (catalytic rate is similar in presence of Ca2+ and Mg2+, NPP1) [Vollmayer 2003]; Mg2+ (catalytic rate is similar in presence of Ca2+ and Mg2+, NPP2) [Vollmayer 2003]; Ca2+ (required) [Eliahu 2010, Lee 2016]; Mg2+ (required) [Eliahu 2010, Lee 2016, Semreen 2019, Kuhrt 2017, El-Gamal 2019, Ausekle 2016]; Zn2+ (required) [Kuhrt 2017, Ausekle 2016]; Mg2+ (activity increases sharply up to about 10 mM MgCl2 and reaches a plateau between about 30 and 100 mM) [Lin 2001]
Inhibitors (-) in Homo sapiens: 2,3-dimercapto-1-propanol (nearly complete inactivation at 3 mM) [Yano 1985]; 2-mercaptoethanol (80% inhibition at 5 mM) [Yano 1985]; Cu2+ (inhibition at 5 mM) [Yano 1985]; EDTA (abolishes activity and makes enzyme unstable) [Yano 1985]; glycine [Yano 1985]; Hg2+ (inhibition at 5 mM) [Yano 1985]; Ni2+ (inhibition at 5 mM) [Yano 1985]; Zn2+ (inhibition at 5 mM) [Yano 1985]; Cibacron blue (0.1 mM, substrate Ap4A, strong inhibition, NPP1; 0.1 mM, substrate Ap4A, strong inhibition, NPP2) [Vollmayer 2003]; EDTA (NPP1; NPP2) [Vollmayer 2003]; heparan sulfate (NPP1) [Vollmayer 2003]; heparin (NPP1) [Vollmayer 2003]; pyridoxal phosphate-6-azophenyl-2',4'-disulfonic acid (0.1 mM, substrate p4A, 42% inhibition, NPP2; 0.1 mM, substrate p4A, about 85% inhibition, NPP1) [Vollmayer 2003]; suramin (0.1 mM, substrate Ap4A, about 77% inhibition, NPP2; 0.1 mM, substrate p4A, about 70% inhibition, NPP1) [Vollmayer 2003]; Reactive blue 2 [Iqbal 2008, Lee 2017]; suramin [Iqbal 2008, Lee 2017]; di-2'-deoxyadenosine 5',5''-P1,P5,alpha,beta-methylene-delta,epsilon-methylene-pentaphosphate-gamma-borano [Eliahu 2010, Lee 2016]; di-2'-deoxyadenosine 5',5''-P1,P5,alpha,beta-methylene-gamma,delta-methylene-tetraphosphate [Eliahu 2010]; diadenosine 5',5''-P1,P5,alpha,beta-methylene-delta,epsilon-methylene-pentaphosphate-gamma-borano [Eliahu 2010]; diadenosine 5,5-(boranated)polyphosphonate analogues as selective nucleotide pyrophosphatase/phosphodiesterase inhibitors, synthesis, overview; diadenosine 5,5-(boranated)polyphosphonate analogues as selective nucleotide pyrophosphatase/phosphodiesterase inhibitors, synthesis, overview; diadenosine 5,5-(boranated)polyphosphonate analogues as selective nucleotide pyrophosphatase/phosphodiesterase inhibitors, synthesis, overview [Eliahu 2010]; P1,P4-bis(5'-adenosyl)-alpha,beta-gamma,delta-bismethylene-tetraphosphate [Eliahu 2010]; (2E)-2-([3-methoxy-4-[(1H-tetrazol-5-yl)methoxy]phenyl]methylidene)[1,3]thiazolo[3,2-a]benzimidazol-3(2H)-one [Lee 2016]; (2E)-2-benzylidene[1,3]thiazolo[3,2-a]benzimidazol-3(2H)-one [Lee 2016]; (2E)-2-[(2-oxo-1,2-dihydroquinolin-3-yl)methylidene][1,3]thiazolo[3,2-a]benzimidazol-3(2H)-one [Lee 2016]; (2E)-2-[(5-iodofuran-2-yl)methylidene][1,3]thiazolo[3,2-a]benzimidazol-3(2H)-one (moderate to low inhibition) [Lee 2016]; (2E)-2-[(naphthalen-2-yl)methylidene][1,3]thiazolo[3,2-a]benzimidazol-3(2H)-one [Lee 2016]; (2E)-2-[[2,4-bis(4-methylpiperidin-1-yl)-5-nitrophenyl]methylidene][1,3]thiazolo[3,2-a]benzimidazol-3(2H)-one [Lee 2016]
Inhibitors (-) in Homo sapiens: (2Z)-2-benzylidene[1,3]thiazolo[3,2-a]benzimidazol-3(2H)-one [Lee 2016]; (2Z)-2-ethylidene[1,3]thiazolo[3,2-a]benzimidazol-3(2H)-one [Lee 2016]; (2Z)-2-[(2E)-3-phenylprop-2-en-1-ylidene][1,3]thiazolo[3,2-a]benzimidazol-3(2H)-one [Lee 2016]; (2Z)-2-[(3-phenoxyphenyl)methylidene][1,3]thiazolo[3,2-a]benzimidazol-3(2H)-one [Lee 2016]; (2Z)-2-[(4-chlorophenyl)methylidene][1,3]thiazolo[3,2-a]benzimidazol-3(2H)-one [Lee 2016]; (2Z)-2-[(4-iodophenyl)methylidene][1,3]thiazolo[3,2-a]benzimidazol-3(2H)-one [Lee 2016]; (2Z)-2-[(4-methylphenyl)methylidene][1,3]thiazolo[3,2-a]benzimidazol-3(2H)-one [Lee 2016]; (2Z)-2-[(5-bromofuran-2-yl)methylidene][1,3]thiazolo[3,2-a]benzimidazol-3(2H)-one [Lee 2016]; (2Z)-2-[(5-iodofuran-2-yl)methylidene][1,3]thiazolo[3,2-a]benzimidazol-3(2H)-one (highly selective for NPP1 as compared to other human enzymes, i.e. NPP2, NPP3, NTPDases1-3, TNAP, and eN) [Lee 2016]; (2Z)-2-[(5-methylfuran-2-yl)methylidene][1,3]thiazolo[3,2-a]benzimidazol-3(2H)-one [Lee 2016]; (2Z)-2-[(5-nitrofuran-2-yl)methylidene][1,3]thiazolo[3,2-a]benzimidazol-3(2H)-one [Lee 2016]; (2Z)-2-[(5-phenylfuran-2-yl)methylidene][1,3]thiazolo[3,2-a]benzimidazol-3(2H)-one [Lee 2016]; (2Z)-2-[(furan-2-yl)methylidene][1,3]thiazolo[3,2-a]benzimidazol-3(2H)-one [Lee 2016]; (2Z)-2-[(pyridin-2-yl)methylidene][1,3]thiazolo[3,2-a]benzimidazol-3(2H)-one [Lee 2016]; (2Z)-2-[(thiophen-2-yl)methylidene][1,3]thiazolo[3,2-a]benzimidazol-3(2H)-one [Lee 2016]; (2Z)-2-[[3-(benzyloxy)phenyl]methylidene][1,3]thiazolo[3,2-a]benzimidazol-3(2H)-one [Lee 2016]; (2Z)-2-[[4-(morpholin-4-yl)phenyl]methylidene][1,3]thiazolo[3,2-a]benzimidazol-3(2H)-one [Lee 2016]; (2Z)-2-[[5-(dimethylamino)furan-2-yl]methylidene][1,3]thiazolo[3,2-a]benzimidazol-3(2H)-one [Lee 2016]; (2Z)-2-[[5-(phenylsulfanyl)furan-2-yl]methylidene][1,3]thiazolo[3,2-a]benzimidazol-3(2H)-one [Lee 2016]; 1-amino-4-[4-[(4-anilino-6-chloro-1,3,5-triazin-2-yl)amino]-3-sulfoanilino]-9,10-dioxo-9,10-dihydroanthracene-2-sulfonic acid [Lee 2016]; 1-[(4-methoxyphenyl)methyl]-1H-benzimidazole [Lee 2016]; 3,3'-[(2-chlorophenyl)methylene]bis(4-hydroxy-3,4-dihydro-2H-1-benzopyran-2-one) [Lee 2016]; 5'-O-(boranyl[[hydroxy(phosphonomethyl)phosphoryl]oxy]phosphoryl)adenosine [Lee 2016]; 5'-O-[([[dibromo(phosphono)methyl](hydroxy)phosphoryl]oxy)(hydroxy)phosphoryl]-N,N-diethyladenosine [Lee 2016]; 5,5'-(propane-1,3-diyl)di(1,3,4-oxadiazole-2(3H)-thione) [Lee 2016]; 8,8'-[carbonylbis[azanediyl-3,1-phenylenecarbonylazanediyl(4-methyl-3,1-phenylene)carbonylazanediyl]]di(naphthalene-1,3,5-trisulfonic acid) [Lee 2016]
Inhibitors (-) in Homo sapiens: adenosine 5'-alpha,beta-methylene-gamma-thiotriphosphate [Lee 2016]; structure-activity relationships of thiazolo[3,2-a]benzimidazol-3(2H)-one derivatives as selective nucleotide pyrophosphatase/phosphodiesterase 1 (NPP1) inhibitors. Inhibition mechanism, overview [Lee 2016]; N-(3,4-dimethoxyphenyl)-2-[(5-methoxy-3H-imidazo[4,5-b]pyridin-2-yl)sulfanyl]acetamide [Lee 2016]; N-[2-[1-(6,7-dimethoxyquinazolin-4-yl)piperidin-4-yl]ethyl]sulfuric diamide [Lee 2016]; polyoxymetalate PSB-POM141 [Lee 2016]; 4-(4-chlorobenzamido)phenyl 2,4,6-tri(propan-2-yl)benzene-1-sulfonate [Semreen 2019]; 4-(4-chlorobenzamido)phenyl 4-(trifluoromethyl)benzene-1-sulfonate [Semreen 2019]; 4-(4-chlorobenzamido)phenyl 4-fluorobenzene-1-sulfonate (46% inhibition at 0.1 mM) [Semreen 2019]; 4-(4-chlorobenzamido)phenyl 4-methylbenzene-1-sulfonate [Semreen 2019]; 4-(4-chlorobenzamido)phenyl 4-tert-butylbenzene-1-sulfonate [Semreen 2019]; 4-(4-chlorobenzamido)phenyl benzenesulfonate [Semreen 2019]; 4-[(cycloheptanecarbonyl)amino]phenyl 2,4,6-tri(propan-2-yl)benzene-1-sulfonate (29% inhibition at 0.1 mM; 37% inhibition at 0.1 mM) [Semreen 2019]; 4-[(cycloheptanecarbonyl)amino]phenyl 4-(trifluoromethyl)benzene-1-sulfonate [Semreen 2019]; 4-[(cycloheptanecarbonyl)amino]phenyl 4-fluorobenzene-1-sulfonate (39.3% inhibition at 0.1 mM) [Semreen 2019]; 4-[(cycloheptanecarbonyl)amino]phenyl 4-methylbenzene-1-sulfonate [Semreen 2019]; 4-[(cycloheptanecarbonyl)amino]phenyl 4-tert-butylbenzene-1-sulfonate [Semreen 2019]; 4-[(cycloheptanecarbonyl)amino]phenyl benzenesulfonate [Semreen 2019]; 4-[(cyclohexanecarbonyl)amino]phenyl 4-(trifluoromethyl)benzene-1-sulfonate [Semreen 2019]; 4-[(cyclohexanecarbonyl)amino]phenyl 4-fluorobenzene-1-sulfonate [Semreen 2019]; 4-[(cyclohexanecarbonyl)amino]phenyl 4-methylbenzene-1-sulfonate (39% inhibition at 0.1 mM+L345; 43% inhibition at 0.1 mM) [Semreen 2019]; 4-[(cyclohexanecarbonyl)amino]phenyl 4-tert-butylbenzene-1-sulfonate [Semreen 2019]; 4-[(cyclohexanecarbonyl)amino]phenyl benzenesulfonate [Semreen 2019]; 4-[(cyclohexanecarbonyl)amino]phenyl ethanesulfonate [Semreen 2019]; 4-[(cyclohexanecarbonyl)amino]phenyl methanesulfonate [Semreen 2019]; 4-[(cyclohexanecarbonyl)amino]phenyl propane-1-sulfonate [Semreen 2019]; 4-[(cyclooctanecarbonyl)amino]phenyl 2,4,6-tri(propan-2-yl)benzene-1-sulfonate (30% inhibition at 0.1 mM; 30% inhibition at 0.1 mM) [Semreen 2019]; 4-[(cyclooctanecarbonyl)amino]phenyl 4-(trifluoromethyl)benzene-1-sulfonate (29% inhibition at 0.1 mM) [Semreen 2019]
Inhibitors (-) in Homo sapiens: 4-[(cyclooctanecarbonyl)amino]phenyl 4-methylbenzene-1-sulfonate (35% inhibition at 0.1 mM; 43% inhibition at 0.1 mM) [Semreen 2019]; 4-[(cyclooctanecarbonyl)amino]phenyl 4-tert-butylbenzene-1-sulfonate (40% inhibition at 0.1 mM; 46% inhibition at 0.1 mM) [Semreen 2019]; 4-[(cyclooctanecarbonyl)amino]phenyl benzenesulfonate (45% inhibition at 0.1 mM; 47% inhibition at 0.1 mM) [Semreen 2019]; 4-[(cyclopentanecarbonyl)amino]phenyl 4-(trifluoromethyl)benzene-1-sulfonate [Semreen 2019]; 4-[(cyclopentanecarbonyl)amino]phenyl 4-fluorobenzene-1-sulfonate [Semreen 2019]; 4-[(cyclopentanecarbonyl)amino]phenyl 4-methylbenzene-1-sulfonate [Semreen 2019]; 4-[(cyclopentanecarbonyl)amino]phenyl 4-tert-butylbenzene-1-sulfonate [Semreen 2019]; 4-[(cyclopentanecarbonyl)amino]phenyl benzenesulfonate [Semreen 2019]; 4-[(naphthalene-2-carbonyl)amino]phenyl 2,4,6-tri(propan-2-yl)benzene-1-sulfonate [Semreen 2019]; 4-[(naphthalene-2-carbonyl)amino]phenyl 4-(trifluoromethyl)benzene-1-sulfonate [Semreen 2019]; 4-[(naphthalene-2-carbonyl)amino]phenyl 4-fluorobenzene-1-sulfonate [Semreen 2019]; 4-[(naphthalene-2-carbonyl)amino]phenyl 4-tert-butylbenzene-1-sulfonate (49% inhibition at 0.1 mM) [Semreen 2019]; 4-[(naphthalene-2-carbonyl)amino]phenyl benzenesulfonate (23% inhibition at 0.1 mM; 24% inhibition at 0.1 mM) [Semreen 2019]; 4-[(quinoline-8-carbonyl)amino]phenyl 2,4,6-tri(propan-2-yl)benzene-1-sulfonate (37% inhibition at 0.1 mM; 42% inhibition at 0.1 mM) [Semreen 2019]; synthesis, biological evaluation, and molecular docking study of sulfonate derivatives as nucleotide pyrophosphatase/phosphodiesterase (NPP) inhibitors, structure-activity relationships, molecular docking study and analysis, overview; synthesis, biological evaluation, and molecular docking study of sulfonate derivatives as nucleotide pyrophosphatase/phosphodiesterase (NPP) inhibitors, structure-activity relationships, molecular docking study and analysis, overview [Semreen 2019]; 1,1'-(2-(2-bromophenyl)ethene-1,1-diyl)bis(1H-indole) [Kuhrt 2017, Ausekle 2016]; 2-(trifluoromethyl)-3,4,8-tri(4-(trifluoromethyl)phenyl)quinoline [Kuhrt 2017]; 3,4,8-tri(4-fluorophenyl)-2-(trifluoromethyl)quinoline [Kuhrt 2017]; 3,4,8-tri([1,1'-biphenyl]-4-yl)-2-(trifluoromethyl)quinoline [Kuhrt 2017]; 3,4,8-tri-(3-chlorophenyl)-2-(trifluoromethyl)quinoline [Kuhrt 2017]; 3,4,8-tri-m-tolyl-2-(trifluoromethyl)quinoline [Kuhrt 2017]; 3,4,8-tri-p-tolyl-2-(trifluoromethyl)quinoline [Kuhrt 2017]; 3,4,8-tribromo-2-(trifluoromethyl)quinoline [Kuhrt 2017]
Inhibitors (-) in Homo sapiens: 3,4,8-triphenyl-2-(trifluoromethyl)quinoline [Kuhrt 2017]; 3,4,8-tris(3,5-dimethylphenyl)-2-(trifluoromethyl)quinoline [Kuhrt 2017]; 3,4,8-tris(4-methoxyphenyl)-2-(trifluoromethyl)quinoline [Kuhrt 2017]; 3,8-dibromo-2-(trifluoromethyl)quinolin-4(1H)-one [Kuhrt 2017, Channar 2018]; 3,8-dibromo-4-(piperidin-1-yl)-2-(trifluoromethyl)quinoline [Kuhrt 2017]; 3,8-dibromo-4-(pyrrolidin-1-yl)-2-(trifluoromethyl)quinoline [Kuhrt 2017]; 3,8-dibromo-4-chloro-2-(trifluoromethyl)quinoline [Kuhrt 2017]; 3,8-dibromo-4-N-butylamine-2-(trifluoromethyl)quinoline [Kuhrt 2017]; 3-(3-bromo-4-chloro-2-(trifluoromethyl)quinolin-8-yl)benzonitrile [Kuhrt 2017]; 3-bromo-4-chloro-2-(trifluoromethyl)-8-(4-(trifluoromethyl)phenyl)quinoline [Kuhrt 2017]; 3-bromo-4-chloro-8-(2,5-dimethoxyphenyl)-2-(trifluoromethyl)quinoline [Kuhrt 2017]; 3-bromo-4-chloro-8-(3,5-difluorophenyl)-2-(trifluoromethyl)quinoline [Kuhrt 2017]; 3-bromo-4-chloro-8-(3,5-dimethylphenyl)-2-(trifluoromethyl)quinoline [Kuhrt 2017]; 3-bromo-4-chloro-8-(4-methoxyphenyl)-2-(trifluoromethyl)quinoline [Kuhrt 2017]; 3-bromo-4-chloro-8-(o-tolyl)-2-(trifluoromethyl)quinoline [Kuhrt 2017]; 3-bromo-4-chloro-8-(thiophen-3-yl)-2-(trifluoromethyl)quinoline [Kuhrt 2017]; 3-bromo-4-chloro-8-phenyl-2-(trifluoromethyl)quinoline [Kuhrt 2017]; 3-bromo-4-N-butylamine-8-(4-methoxyphenyl)-2-(trifluoromethyl)quinoline [Kuhrt 2017]; 4-(3,8-dibromo-2-(trifluoromethyl)quinolin-4-yl)morpholine [Kuhrt 2017]; 4-chloro-2-(trifluoromethyl)-3,8-bis(4-(trifluoromethyl)phenyl)quinoline [Kuhrt 2017]; 4-chloro-3,8-bis(3-methylphenyl)-2-(trifluoromethyl)quinoline [Kuhrt 2017]; 4-chloro-3,8-bis(4-(trifluoromethoxy)phenyl)-2-(trifluoromethyl)quinoline [Kuhrt 2017]; 4-chloro-3,8-bis(4-methoxyphenyl)-2-(trifluoromethyl)quinoline [Kuhrt 2017]; 4-chloro-3,8-diphenyl-2-(trifluoromethyl)quinoline [Kuhrt 2017]; 4-chloro-8-(2,5-dimethoxyphenyl)-2-(trifluoromethyl)-3-(4-(trifluoromethyl)phenyl)quinoline [Kuhrt 2017]; 4-chloro-8-phenyl-2-(trifluoromethyl)-3-(4-(trifluoromethyl)phenyl)quinoline [Kuhrt 2017]; 4-N-butylamine-3,8-bis(4-methoxyphenyl)-2-(trifluoromethyl)quinoline [Kuhrt 2017]; 8-(4-methoxyphenyl)-3,4-di-p-tolyl-2-(trifluoromethyl)quinoline [Kuhrt 2017]; 8-phenyl-2-(trifluoromethyl)-3,4-bis(4-(trifluoromethyl)phenyl)quinoline [Kuhrt 2017]; 8-phenyl-4-(p-tolyl)-2-(trifluoromethyl)-3-(4-(trifluoromethyl)phenyl)quinoline [Kuhrt 2017]; design and synthesis of arylated 2-trifluoromethylquinolines derivatives by site-selective, chemo-selective amination reactions following regioselective Suzuki-Miyaura coupling reactions. Evaluation of their potential to inhibit two families of ecto-nucleotidases, i.e. NPPs (EC 3.6.1.9) and nucleoside triphosphate diphosphohydrolases (NTPDases, EC 3.6.1.15), docking studies to analyze the active binding site of the molecules, overview. The compounds all show negligible inhibition of NTPDases1-3; design and synthesis of arylated 2-trifluoromethylquinolines derivatives by site-selective, chemo-selective amination reactions following regioselective Suzuki-Miyaura coupling reactions. Evaluation of their potential to inhibit two families of ecto-nucleotidases, i.e. NPPs (EC 3.6.1.9) and nucleoside triphosphate diphosphohydrolases (NTPDases, EC 3.6.1.15), docking studies to analyze the active binding site of the molecules, overview. The compounds all show negligible inhibition of NTPDases1-3 [Kuhrt 2017]
Inhibitors (-) in Homo sapiens: (3,5-dimethyl-1H-pyrazol-1-yl) (m-tolyl)methanone [Channar 2018]; (3,5-dimethyl-1H-pyrazol-1-yl) (naphthalen-2-yl)methanone [Channar 2018]; (3,5-dimethyl-1H-pyrazol-1-yl) (o-tolyl)methanone [Channar 2018]; (3,5-dimethyl-1H-pyrazol-1-yl) (pyridin-4-yl)methanone [Channar 2018]; (4-aminophenyl) (3,5-dimethyl-1H-pyrazol-1-yl)methanone [Channar 2018]; (4-aminophenyl) (3,5-dimethyl-4-(p-tolyloxy)-1H-pyrazol-1-yl)methanone [Channar 2018]; (4-aminophenyl) (4-chloro-3,5-dimethyl-1H-pyrazol-1-yl)methanone [Channar 2018]; (4-chloro-3,5-dimethyl-1H-pyrazol-1-yl) (4-chlorophenyl)methanone [Channar 2018]; (4-chloro-3,5-dimethyl-1H-pyrazol-1-yl) (m-tolyl)methanone [Channar 2018]; (4-chloro-3,5-dimethyl-1H-pyrazol-1-yl) (naphthalen-2-yl)methanone [Channar 2018]; (4-chloro-3,5-dimethyl-1H-pyrazol-1-yl) (o-tolyl)methanone [Channar 2018]; (4-chloro-3,5-dimethyl-1H-pyrazol-1-yl) (p-tolyl)methanone [Channar 2018]; (4-chloro-3,5-dimethyl-1H-pyrazol-1-yl) (pyridin-4-yl)methanone [Channar 2018]; (4-chlorophenyl) (3,5-dimethyl-1H-pyrazol-1-yl)methanone [Channar 2018]; (4-chlorophenyl) (3,5-dimethyl-4-(p-tolyloxy)-1H-pyrazol-1-yl)methanone [Channar 2018]; (E)-1-(4-chloro-3,5-dimethyl-1H-pyrazol-1-yl)-3-phenylprop-2-en-1-one [Channar 2018]; (R)-1-(4-chloro-3,5-dimethyl-1H-pyrazol-1-yl)-2-(4-isobutylphenyl)propan-1-one [Channar 2018]; 1-(4-aminobenzoyl)-5-methyl-1H-pyrazol-3(2H)-one [Channar 2018]; 3,5-dimethyl-4-(naphthalen-2-yloxy)-1H-pyrazole [Channar 2018]; 3-chloropentane-2,4-dione [Channar 2018]; 3-methyl-2-(4-methylbenzoyl)-1,2-dihydropyrazol-5-one [Channar 2018]; ethyl 3-oxobutanoate [Channar 2018]; synthesis, alkaline phosphatase, nucleotide pyrophosphatase/phosphodiesterase and nucleoside triphosphate diphosphohydrolase inhibition studies with potential anticancer profile, structure activity and structure selectivity relationship of 2-benzoyl-5-methyl-1H-pyrazol-3(2H)-one derivatives, overview. The cytotoxic potential of the synthesized pyrazole derivatives is scrutinized against three different cancer cell lines i.e. breast cancer cells (MCF-7), cervical cancer cells (HeLa), and bone marrow lymphoblast cells (K-562). The assay is performed by using MTT (dimethyl-2-thiazolyl-2,5-diphenyl-2H-tetrazolium bromide)-based cell viability assay; synthesis, alkaline phosphatase, nucleotide pyrophosphatase/phosphodiesterase and nucleoside triphosphate diphosphohydrolase inhibition studies with potential anticancer profile, structure activity and structure selectivity relationship of 2-benzoyl-5-methyl-1H-pyrazol-3(2H)-one derivatives, overview. The cytotoxic potential of the synthesized pyrazole derivatives is scrutinized against three different cancer cell lines i.e. breast cancer cells (MCF-7), cervical cancer cells (HeLa), and bone marrow lymphoblast cells (K-562). The assay is performed by using MTT (dimethyl-2-thiazolyl-2,5-diphenyl-2H-tetrazolium bromide)-based cell viability assay [Channar 2018]
Inhibitors (-) in Homo sapiens: Pentane-2,4-dione [Channar 2018]; 2-[4-[(4-fluorobenzene-1-sulfonyl)oxy]phenyl]-3-[4-[2-(piperidin-1-yl)ethoxy]benzoyl]-1-benzothiophen-6-yl 4-fluorobenzene-1-sulfonate [El-Gamal 2019]; 2-[4-[(4-methoxybenzene-1-sulfonyl)oxy]phenyl]-3-[4-[2-(piperidin-1-yl)ethoxy]benzoyl]-1-benzothiophen-6-yl 4-methoxybenzene-1-sulfonate [El-Gamal 2019]; 2-[4-[(4-methylbenzene-1-sulfonyl)oxy]phenyl]-3-[4-[2-(piperidin-1-yl)ethoxy]benzoyl]-1-benzothiophen-6-yl 4-methylbenzene-1-sulfonate (38.5% inhibition) [El-Gamal 2019]; 2-[4-[(4-tert-butylbenzene-1-sulfonyl)oxy]phenyl]-3-[4-[2-(piperidin-1-yl)ethoxy]benzoyl]-1-benzothiophen-6-yl 4-tert-butylbenzene-1-sulfonate (shows cytotoxicity against MCF-7 and HT-29 cell lines and shows less cytotoxicity on against A-549 cell) [El-Gamal 2019]; 2-[4-[(cyclohexanesulfonyl)oxy]phenyl]-3-[4-[2-(piperidin-1-yl)ethoxy]benzoyl]-1-benzothiophen-6-yl cyclohexanesulfonate (30.0% inhibition) [El-Gamal 2019]; 2-[4-[(dimethylsulfamoyl)oxy]phenyl]-3-[4-[2-(piperidin-1-yl)ethoxy]benzoyl]-1-benzothiophen-6-yl dimethylsulfamate (43.7% inhibition) [El-Gamal 2019]; 2-[4-[(ethanesulfonyl)oxy]phenyl]-3-[4-[2-(piperidin-1-yl)ethoxy]benzoyl]-1-benzothiophen-6-yl ethanesulfonate (35.1% inhibition) [El-Gamal 2019]; 2-[4-[(methylsulfamoyl)oxy]phenyl]-3-[4-[2-(piperidin-1-yl)ethoxy]benzoyl]-1-benzothiophen-6-yl methylsulfamate (36.0% inhibition) [El-Gamal 2019]; 4-(3-[4-[2-(piperidin-1-yl)ethoxy]benzoyl]-6-[(quinoline-8-sulfonyl)oxy]-1-benzothiophen-2-yl)phenyl quinoline-8-sulfonate (28.7 inhibition; 42.5% inhibition) [El-Gamal 2019]; 4-(3-[4-[2-(piperidin-1-yl)ethoxy]benzoyl]-6-[[4-(trifluoromethyl)benzene-1-sulfonyl]oxy]-1-benzothiophen-2-yl)phenyl 4-(trifluoromethyl)benzene-1-sulfonate [El-Gamal 2019]; a series of raloxifene sulfonate/sulfamate derivatives are designed, synthesized, and tested for inhibitory effect against nucleotide pyrophosphatase/phosphodiesterase-1 and -3 (NPP1 and NPP3) enzymes. The compounds are subjected to cytotoxic studies on various cancer cell lines, and the most potent derivatives are explored for their potency against these cancer cell lines, e.g. HT-29 cells, as well as F180 fibroblasts, inhibition values in percent per 0.01 mM. Structure-activity relationships, molecular modeling of inhibitor binding, overview. Pi-Pi stacking interactions and metal interactions with zinc inside the active site are noticed and contributed towards the inhibitory activity; a series of raloxifene sulfonate/sulfamate derivatives are designed, synthesized, and tested for inhibitory effect against nucleotide pyrophosphatase/phosphodiesterase-1 and -3 (NPP1 and NPP3) enzymes. The compounds are subjected to cytotoxic studies on various cancer cell lines, and the most potent derivatives are explored for their potency against these cancer cell lines, e.g. HT-29 cells, as well as F180 fibroblasts. Structure-activity relationships, molecular modeling of inhibitor binding, overview. Pi-Pi stacking interactions and metal interactions with zinc inside the active site are noticed and contributed towards the inhibitory activity [El-Gamal 2019]

References:
[Belli 1994] Belli, S.I.; Goding, J.W. Biochemical characterization of human PC-1, an enzyme possessing alkaline phosphodiesterase I and nucleotide pyrophosphatase activities (1994), Eur. J. Biochem., 226, 433-443.
[Yano 1985] Yano, T.; Funakoshi, I.; Yamashina, I. Purification and properties of nucleotide pyrophosphatase from human placenta (1985), J. Biochem., 98, 1097-1107.
[Funakoshi 1992] Funakoshi, I.; Kato, H.; Horie, K.; Yano, T.; Hori, Y.; Kobayashi, H.; Inoue, T.; Suzuki, H.; Fukui, S.; Tsukahara, M.; Kajii, T.; Yamashina, I. Molecular cloning of cDNAs for human fibroblast nucleotide pyrophosphatase (1992), Arch. Biochem. Biophys., 295, 180-187.
[Yano 1987] Yano, T.; Horie, K.; Kanamoto, R.; Kitagawa, H; Funakoshi, I.; Yamashina, I. Immunoaffinity purification and characterization of nucleotide pyrophosphatase from human placenta (1987), Biochem. Biophys. Res. Commun., 147, 1061-1069.
[Vollmayer 2003] Vollmayer, P.; Clair, T.; Goding, J.W.; Sano, K.; Servos, J.; Zimmermann, H. Hydrolysis of diadenosine polyphosphates by nucleotide pyrophosphatases/phosphodiesterases (2003), Eur. J. Biochem., 270, 2971-2978.
[Yegutkin 2003] Yegutkin, G.G.; Samburski, S.S.; Jalkanen, S. Soluble purine-converting enzymes circulate in human blood and regulate extracellular ATP level via counteracting pyrophosphatase and phosphotransfer reactions (2003), FASEB J., 17, 1328-1330.
[Yano 2003] Yano, Y.; Hayashi, Y.; Sano, K.; Shinmaru, H.; Kuroda, Y.; Yokozaki, H.; Yoon, S.; Kasuga, M. Expression and localization of ecto-nucleotide pyrophosphatase/phosphodiesterase I-3 (E-NPP3/CD203c/PD-I beta/B10/gp130RB13-6) in human colon carcinoma (2003), Int. J. Mol. Med., 12, 763-766.
[Yegutkin 2008] Yegutkin, G.G. Nucleotide- and nucleoside-converting ectoenzymes: Important modulators of purinergic signalling cascade (2008), Biochim. Biophys. Acta, 1783, 673-694.
[Keene 2008] Keene, K.L.; Mychaleckyj, J.C.; Smith, S.G.; Leak, T.S.; Perlegas, P.S.; Langefeld, C.D.; Freedman, B.I.; Rich, S.S.; Bowden, D.W.; Sale, M.M. Association of the distal region of the ectonucleotide pyrophosphatase/phosphodiesterase 1 gene with type 2 diabetes in an African-American population enriched for nephropathy (2008), Diabetes, 57, 1057-1062.
[Iqbal 2008] Iqbal, J.; Levesque, S.A.; Sevigny, J.; Mueller, C.E. A highly sensitive CE-UV method with dynamic coating of silica-fused capillaries for monitoring of nucleotide pyrophosphatase/phosphodiesterase reactions (2008), Electrophoresis, 29, 3685-3693.
[Eliahu 2010] Eliahu, S.; Lecka, J.; Reiser, G.; Haas, M.; Bigonnesse, F.; Levesque, S.A.; Pelletier, J.; Sevigny, J.; Fischer, B. Diadenosine 5,5-(boranated)polyphosphonate analogues as selective nucleotide pyrophosphatase/phosphodiesterase inhibitors (2010), J. Med. Chem., 53, 8485-8497.
[Poulsen 2012] Poulsen, J.B.; Andersen, K.R.; Kjaer, K.H.; Vestergaard, A.L.; Justesen, J.; Martensen, P.M. Characterization of human phosphodiesterase 12 and identification of a novel 2-5 oligoadenylate nuclease - The ectonucleotide pyrophosphatase/phosphodiesterase 1 (2012), Biochimie, 94, 1098-1107.
[Duan 2014] Duan, R.D.; Hindorf, U.; Cheng, Y.; Bergenzaun, P.; Hall, M.; Hertervig, E.; Nilsson, A. Changes of activity and isoforms of alkaline sphingomyelinase (nucleotide pyrophosphatase phosphodiesterase 7) in bile from patients undergoing endoscopic retrograde cholangiopancreatography (2014), BMC Gastroenterol., 14, 138.
[Lee 2016] Lee, S.Y.; Perotti, A.; De Jonghe, S.; Herdewijn, P.; Hanck, T.; Mueller, C.E. Thiazolo[3,2-a]benzimidazol-3(2H)-one derivatives structure-activity relationships of selective nucleotide pyrophosphatase/phosphodiesterase1 (NPP1) inhibitors (2016), Bioorg. Med. Chem., 24, 3157-3165 .
[Semreen 2019] Semreen, M.H.; El-Gamal, M.I.; Ullah, S.; Jalil, S.; Zaib, S.; Anbar, H.S.; Lecka, J.; Sevigny, J.; Iqbal, J. Synthesis, biological evaluation, and molecular docking study of sulfonate derivatives as nucleotide pyrophosphatase/phosphodiesterase (NPP) inhibitors (2019), Bioorg. Med. Chem., 27, 2741-2752 .
[Kuhrt 2017] Kuhrt, D.; Ejaz, S.A.; Afzal, S.; Khan, S.U.; Lecka, J.; Sevigny, J.; Ehlers, P.; Spannenberg, A.; Iqbal, J.; Langer, P. Chemoselective synthesis and biological evaluation of arylated 2-(Trifluoromethyl) quinolines as nucleotide pyrophosphatase (NPPs) inhibitors (2017), Eur. J. Med. Chem., 138, 816-829 .
[Channar 2018] Channar, P.A.; Afzal, S.; Ejaz, S.A.; Saeed, A.; Larik, F.A.; Mahesar, P.A.; Lecka, J.; Sevigny, J.; Erben, M.F.; Iqbal, J. Exploration of carboxy pyrazole derivatives synthesis, alkaline phosphatase, nucleotide pyrophosphatase/phosphodiesterase and nucleoside triphosphate diphosphohydrolase inhibition studies with potential anticancer profile (2018), Eur. J. Med. Chem., 156, 461-478 .
[El-Gamal 2019] El-Gamal, M.I.; Ullah, S.; Zaraei, S.O.; Jalil, S.; Zaib, S.; Zaher, D.M.; Omar, H.A.; Anbar, H.S.; Pelletier, J.; Sevigny, J.; Iqbal, J. Synthesis, biological evaluation, and docking studies of new raloxifene sulfonate or sulfamate derivatives as inhibitors of nucleotide pyrophosphatase/phosphodiesterase (2019), Eur. J. Med. Chem., 181, 111560 .
[Lin 2001] Lin, S.; McLennan, A.G.; Ying, K.; Wang, Z.; Gu, S.; Jin, H.; Wu, C.; Liu, W.; Yuan, Y.; Tang, R.; Xie, Y.; Mao, Y. Cloning, expression, and characterization of a human inosine triphosphate pyrophosphatase encoded by the itpa gene (2001), J. Biol. Chem., 276, 18695-18701 .
[Lee 2017] Lee, S.Y.; Mueller, C.E. Nucleotide pyrophosphatase/phosphodiesterase 1 (NPP1) and its inhibitors (2017), MedChemComm, 8, 823-840 .
[Ausekle 2016] Ausekle, E.; Ejaz, S.A.; Khan, S.U.; Ehlers, P.; Villinger, A.; Lecka, J.; Sevigny, J.; Iqbal, J.; Langer, P. New one-pot synthesis of N-fused isoquinoline derivatives by palladium-catalyzed C-H arylation potent inhibitors of nucleotide pyrophosphatase-1 and -3 (2016), Org. Biomol. Chem., 14, 11402-11414 .